Stress-induced regulation of TauT by p53 and c-Jun via JNK signaling pathway
Stress-responsive gene TauT and acute kidney injury. Xiaobin Han, et al. J Biomed Sci. 2010;17(Suppl 1):S28-S28. PMC2994381, Figure 5

Possible Homo sapiens genes, matched automatically to the figure's text: JUN, FOSL2, MAPK9, JUND, JUNB, FOSB, SLC6A6, FOS, TP53, FOSL1, MAPK8, MAPK10
